Equation: L-kynurenine + NADPH + O2 + H(+) = 3-hydroxy-L-kynurenine + NADP(+) + H2O
Left side:
- L-kynurenine [L-kynurenine zwitterion]: CHEBI:57959; formula C10H12N2O3, charge 0; SMILES Nc1ccccc1C(=O)C[C@H]([NH3+])C(=O)[O-]
- NADPH [NADPH(4−)]: CHEBI:57783; formula C21H26N7O17P3, charge -4; SMILES NC(=O)C1=CN([C@@H]2O[C@H](COP(=O)([O-])OP(=O)([O-])OC[C@H]3O[C@@H](n4cnc5c(N)ncnc54)[C@H](OP(=O)([O-])[O-])[C@@H]3O)[C@@H](O)[C@H]2O)C=CC1
- O2 [dioxygen]: CHEBI:15379; formula O2, charge 0; SMILES O=O
- H(+) [hydron]: CHEBI:15378; formula H, charge 1; SMILES [H+]
Right side:
- 3-hydroxy-L-kynurenine [3-hydroxy-L-kynurenine zwitterion]: CHEBI:58125; formula C10H12N2O4, charge 0; SMILES Nc1c(O)cccc1C(=O)C[C@H]([NH3+])C(=O)[O-]
- NADP(+) [NADP(3−)]: CHEBI:58349; formula C21H25N7O17P3, charge -3; SMILES NC(=O)c1ccc[n+]([C@@H]2O[C@H](COP(=O)([O-])OP(=O)([O-])OC[C@H]3O[C@@H](n4cnc5c(N)ncnc54)[C@H](OP(=O)([O-])[O-])[C@@H]3O)[C@@H](O)[C@H]2O)c1
- H2O [water]: CHEBI:15377; formula H2O, charge 0; SMILES O
Reaction SMILES (left to right): NC1=CC=CC=C1C(=O)C[C@H]([NH3+])C(=O)[O-].NC(=O)C1=CN([C@@H]2O[C@H](COP(=O)([O-])OP(=O)([O-])OC[C@H]3O[C@@H](N4C=NC5=C4N=CN=C5N)[C@H](OP(=O)([O-])[O-])[C@@H]3O)[C@@H](O)[C@H]2O)C=CC1.O=O.[H+]>>NC1=C(O)C=CC=C1C(=O)C[C@H]([NH3+])C(=O)[O-].NC(=O)C1=CC=C[N+]([C@@H]2O[C@H](COP(=O)([O-])OP(=O)([O-])OC[C@H]3O[C@@H](N4C=NC5=C4N=CN=C5N)[C@H](OP(=O)([O-])[O-])[C@@H]3O)[C@@H](O)[C@H]2O)=C1.[H]O[H]
Status: approved, chemically balanced.

Enzymes curated in Swiss-Prot (55 proteins, 53 organisms):
- Aedes aegypti (Yellowfever mosquito) (Culex aegypti): kh (Q86PM2; experimental; PMID:12974953)
- Aspergillus candidus: acdD (A0A2I2F284; experimental; PMID:35748771)
- Cytophaga hutchinsonii (strain ATCC 33406 / DSM 1761 / CIP 103989 / NBRC 15051 / NCIMB 9469 / D465): kmo (Q11PP7; experimental; PMID:14700627)
- Homo sapiens (Human): KMO (O15229; experimental; PMID:10672018, PMID:29429898, PMID:9237672)
- Mus musculus (Mouse): Kmo (Q91WN4; experimental; PMID:26752518)
- Pseudomonas fluorescens: kmo (Q84HF5; experimental; PMID:16973376, PMID:28604669, PMID:29429898)
- Rattus norvegicus (Rat): Kmo (O88867; experimental; PMID:1332540)
- Saccharomyces cerevisiae (strain ATCC 204508 / S288c) (Baker's yeast): BNA4 (P38169; experimental; PMID:29429898)
- Anopheles gambiae (African malaria mosquito): kh (Q7Q6A7; by sequence model)
- Aspergillus clavatus (strain ATCC 1007 / CBS 513.65 / DSM 816 / NCTC 3887 / NRRL 1 / QM 1276 / 107): bna4 (A1CT23; by sequence model)
- Aspergillus fischeri (strain ATCC 1020 / DSM 3700 / CBS 544.65 / FGSC A1164 / JCM 1740 / NRRL 181 / WB 181) (Neosartorya fischeri): bna4 (A1DMD5; by sequence model)
- Aspergillus fumigatus (strain ATCC MYA-4609 / CBS 101355 / FGSC A1100 / Af293) (Neosartorya fumigata): bna4 (Q4WN75; by sequence model)
- Aspergillus fumigatus (strain CBS 144.89 / FGSC A1163 / CEA10) (Neosartorya fumigata): bna4 (B0Y7C3; by sequence model)
- Aspergillus nidulans (strain FGSC A4 / ATCC 38163 / CBS 112.46 / NRRL 194 / M139) (Emericella nidulans): bna4 (Q5B2N0; by sequence model)
- Aspergillus niger (strain ATCC MYA-4892 / CBS 513.88 / FGSC A1513): bna4-1 (A2Q9N7; by sequence model); bna4-2 (A2QMH1; by sequence model); bna4-3 (A2QPD9; by sequence model)
- Aspergillus oryzae (strain ATCC 42149 / RIB 40) (Yellow koji mold): bna4 (Q2UPP1; by sequence model)
- Aspergillus terreus (strain NIH 2624 / FGSC A1156): bna4 (Q0CRI5; by sequence model)
- Caenorhabditis briggsae: kmo-1 (A8Y432; by sequence model)
- Caenorhabditis elegans: kmo-1 (Q21795; by sequence model)
- Candida albicans (strain SC5314 / ATCC MYA-2876) (Yeast): BNA4 (Q5A7M3; by sequence model)
- Chaetomium globosum (strain ATCC 6205 / CBS 148.51 / DSM 1962 / NBRC 6347 / NRRL 1970) (Soil fungus): BNA4 (Q2GQG8; by sequence model)
- Christiangramia forsetii (strain DSM 17595 / CGMCC 1.15422 / KT0803) (Gramella forsetii): kmo (A0M4X2; by sequence model)
- Cryptococcus deneoformans (strain B-3501A) (Cryptococcus neoformans var. neoformans serotype D): BNA4 (P0CO49; by sequence model)
- Cryptococcus deneoformans (strain JEC21 / ATCC MYA-565) (Cryptococcus neoformans var. neoformans serotype D): BNA4 (P0CO48; by sequence model)
- Danio rerio (Zebrafish) (Brachydanio rerio): kmo (Q1RLY6; by sequence model)
- Debaryomyces hansenii (strain ATCC 36239 / CBS 767 / BCRC 21394 / JCM 1990 / NBRC 0083 / IGC 2968) (Yeast) (Torulaspora hansenii): BNA4 (Q6BV21; by sequence model)
- Dictyostelium discoideum (Social amoeba): kmo (Q54RE8; by sequence model)
- Drosophila melanogaster (Fruit fly): cn (A1Z746; by sequence model)
- Drosophila willistoni (Fruit fly): cn (P0CU30; by sequence model)
- Eremothecium gossypii (strain ATCC 10895 / CBS 109.51 / FGSC 9923 / NRRL Y-1056) (Yeast) (Ashbya gossypii): BNA4 (Q751I2; by sequence model)
- Flavobacterium johnsoniae (strain ATCC 17061 / DSM 2064 / JCM 8514 / BCRC 14874 / CCUG 350202 / NBRC 14942 / NCIMB 11054 / UW101) (Cytophaga johnsonae): kmo (A5FMP6; by sequence model)
- Flavobacterium psychrophilum (strain ATCC 49511 / DSM 21280 / CIP 103535 / JIP02/86): kmo (A6H1P4; by sequence model)
- Legionella pneumophila (strain Corby): kmo (A5IG23; by sequence model)
- Legionella pneumophila (strain Lens): kmo (Q5WY16; by sequence model)
- Mycosarcoma maydis (Corn smut fungus) (Ustilago maydis): BNA4 (Q4P0N0; by sequence model)
- Myxococcus xanthus (strain DK1622): kmo (Q1DDU6; by sequence model)
- Neurospora crassa (strain ATCC 24698 / 74-OR23-1A / CBS 708.71 / DSM 1257 / FGSC 987): nic-3 (Q7S3C9; by sequence model)
- Parastagonospora nodorum (strain SN15 / ATCC MYA-4574 / FGSC 10173) (Glume blotch fungus) (Phaeosphaeria nodorum): BNA4 (Q0V5K1; by sequence model)
- Salinispora arenicola (strain CNS-205): kmo (A8LVF4; by sequence model)
- Salinispora tropica (strain ATCC BAA-916 / DSM 44818 / JCM 13857 / NBRC 105044 / CNB-440): kmo (A4XD40; by sequence model)
- Scheffersomyces stipitis (strain ATCC 58785 / CBS 6054 / NBRC 10063 / NRRL Y-11545) (Yeast) (Pichia stipitis): BNA4 (A3LNF8; by sequence model)
- Stenotrophomonas maltophilia (strain K279a): kmo (B2FL98; by sequence model)
- Sus scrofa (Pig): KMO (Q9MZS9; by sequence model)
- Xanthomonas campestris pv. campestris (strain 8004): kmo (Q4UT92; by sequence model)
- Xanthomonas campestris pv. campestris (strain ATCC 33913 / DSM 3586 / NCPPB 528 / LMG 568 / P 25): kmo (Q8PAD3; by sequence model)
- Xanthomonas campestris pv. campestris (strain B100): kmo (B0RV00; by sequence model)
- Xanthomonas citri pv. citri (strain 306): kmo (Q8PM34; by sequence model)
- Xanthomonas euvesicatoria pv. vesicatoria (strain 85-10) (Xanthomonas campestris pv. vesicatoria): kmo (Q3BV41; by sequence model)
- Xanthomonas oryzae pv. oryzae (strain KACC10331 / KXO85): kmo (Q5H038; by sequence model)
- Xanthomonas oryzae pv. oryzae (strain MAFF 311018): kmo (Q2P316; by sequence model)
- Xanthomonas oryzae pv. oryzae (strain PXO99A): kmo (B2SIT6; by sequence model)
- Xenopus tropicalis (Western clawed frog) (Silurana tropicalis): kmo (Q6DIZ8; by sequence model)
- Yarrowia lipolytica (strain CLIB 122 / E 150) (Yeast) (Candida lipolytica): BNA4 (Q6C9M8; by sequence model)

Literature: PMID:14700627, PMID:12974953, PMID:29429898, PMID:1332540

Enzyme classification: EC 1.14.13.9, kynurenine 3-monooxygenase
Gene Ontology function: GO:0004502 kynurenine 3-monooxygenase activity
Cross-references: MetaCyc KYNURENINE-3-MONOOXYGENASE-RXN; Reactome R-HSA-71200.5; KEGG R01960
Rhea entry RHEA:20545.
